Pathway figure: This figure integrates existing literature and inferential assumptions to illustrate three major processes: glucose glycolysis in cells, pyruvate oxidative decarboxylation, and protein lactylation
Paper: Lactylation and targeted therapy resistance in hepatocellular carcinoma. Siying Zhu, et al. Clin Epigenetics. 2026;18(NA). PMC13285086, F3

Caption: This figure integrates existing literature and inferential assumptions to illustrate three major processes: glucose glycolysis in cells, pyruvate oxidative decarboxylation, and protein lactylation. The glycolytic pathway proceeds from glucose to Pyr via HK2, GAPDH, PGK, PGAM, ENO, PKM2, among which HK2, PFK-1 and PKM are key enzymes. We hypothesize that blocking any enzyme,especially these key ones,can effectively interrupt glycolysis, suppress lactate production and thereby inhibit lactylation. Secondly, enhancing pyruvate dehydrogenase complex activity to channel pyruvate into the TCA cycle may decrease pyruvate conversion to lactate. Likewise, inhibiting lactate dehydrogenase activity directly reduces lactate formation, diminishing the substrate for lactylation and thus suppressing this modification. Within the epigenetic pathway, lactate generated by the Warburg effect is activated to lactyl-CoA, which, catalyzed by “writer”, binds to histone lysine residues to establish lactylation; “eraser” can reverse this, decomposing the modified histone back to unmodified histone plus lactate. Therefore, blocking “writer” or augmenting “eraser” activity may serve as direct strategies to inhibit lactylation
